MNXR181162: alcohol dehydrogenase [NAD(P)+]

Reaction: (1S,2R,4S)-neodihydrocarveol (MNXM4906) + NADP(+) (MNXM5) = (S)-(-)-citronellal (MNXM6560) + NADPH (MNXM738702)
Not balanced or not checked.
EC numbers: 1.1.1.71 (alcohol dehydrogenase [NAD(P)(+)])

The same reaction in each source database:
- ModelSEED rxn35826 (alcohol dehydrogenase [NAD(P)+]; ALCOHOL-DEHYDROGENASE-NADP+-RXN.c.metaexp.CPD-10034_CPD-7986_NADP_NADPH; alcohol dehydrogenase [NAD(P)]; alcohol:NAD(P)+ oxidoreductase; aldehyde reductase (NADPH/NADH); retinal reductase): NADP + H+ + (1S,2R,4S)-Neo-dihydrocarveol = NADPH + (S)-(-)-Citronellal
